Pathway figure: Disorders resulting from mutational defects in the lysosomal SL degradation pathway
Paper: A perilous path: the inborn errors of sphingolipid metabolism. Teresa M. Dunn, et al. J Lipid Res. 2019 Mar;60(3):475-483. PMC6399501, F3
Possible Homo sapiens genes, matched automatically to the figure's text: GLB1, HEXA, HEXB, GM2A, GLA, GALC, GBA1, SMPD1, ASAH1, ARSA, PSAP

Caption: Disorders resulting from mutational defects in the lysosomal SL degradation pathway. Oligosaccharide structures are illustrated by colored symbols. Substrate names are presented in gray rounded boxes, genes are presented in green text, and disorders are presented in boxed red arrows. An asterisk identifies a disease predisposition associated with a gene variant.
